Colec12 (MGI:MGI:2152907)
GO-CAM causal activity model. Organism: Mus musculus.

Annotated activities:
- Colec12 has carbohydrate binding [PMID 11564734]
- Colec12 acts causally upstream of or within immune response [PMID 11564734]
Other statements:
- Colec12 (located in membrane) [PMID 11564734]